MNXR111599: R08016

Reaction: H(+) (MNXM1) + 2,4-dihydroxylamino-6-nitrotoluene (MNXM5440) + NADPH (MNXM738702) = 4-amino-2-hydroxylamino-6-nitrotoluene (MNXM5539) + NADP(+) (MNXM5) + H2O (WATER)
Mass and charge balanced.
Compounds:
- H(+) (MNXM1; mnx:PROTON), H, charge 1, SMILES [H+]
- 2,4-dihydroxylamino-6-nitrotoluene (MNXM5440; chebi:19357), C7H9N3O4, charge 0, SMILES CC1=C([N+](=O)[O-])C=C(NO)C=C1NO
- NADPH (MNXM738702; chebi:57783), C21H26N7O17P3, charge -4, SMILES NC(=O)C1=CN([C@@H]2O[C@H](COP(=O)([O-])OP(=O)([O-])OC[C@H]3O[C@@H](N4C=NC5=C4N=CN=C5N)[C@H](OP(=O)([O-])[O-])[C@@H]3O)[C@@H](O)[C@H]2O)C=CC1
- 4-amino-2-hydroxylamino-6-nitrotoluene (MNXM5539; chebi:20307), C7H9N3O3, charge 0, SMILES CC1=C([N+](=O)[O-])C=C(N)C=C1NO
- NADP(+) (MNXM5; chebi:58349), C21H25N7O17P3, charge -3, SMILES NC(=O)C1=CC=C[N+]([C@@H]2O[C@H](COP(=O)([O-])OP(=O)([O-])OC[C@H]3O[C@@H](N4C=NC5=C4N=CN=C5N)[C@H](OP(=O)([O-])[O-])[C@@H]3O)[C@@H](O)[C@H]2O)=C1
- H2O (WATER; mnx:WATER), H2O, charge 0, SMILES [H]O[H]
EC numbers: 1.7.1.-

The same reaction in each source database:
- KEGG R08016: 2,4-Dihydroxylamino-6-nitrotoluene + NADPH + H+ <=> 4-Amino-2-hydroxylamino-6-nitrotoluene + NADP+ + H2O
- ModelSEED rxn07806 (R08016): NADPH + H+ + 2,4-Dihydroxylamino-6-nitrotoluene = H2O + NADP + 4-Amino-2-hydroxylamino-6-nitrotoluene
